Pathway figure: Regulation of TM by the PDGFR axis in bladder smooth muscle
Paper: An Akt- and Fra-1-Dependent Pathway Mediates Platelet-Derived Growth Factor-Induced Expression of Thrombomodulin, a Novel Regulator of Smooth Muscle Cell Migration. Aruna Ramachandran, et al. Am J Pathol. 2010 Jul;177(1):119-131. PMC2893656, F8

Caption: A model of regulation of TM by the PDGFR axis in bladder smooth muscle. Exposure to PDGF in vitro or bladder wall distension in vivo causes phosphorylation and activation of the PDGFR, initiating downstream signaling cascades such as the PI3K/Akt pathway. PDGF-stimulated, PI3K/Akt-dependent signals activate specific AP-1 components (c-jun and Fra1), which bind to the TM promoter to increase its expression and thereby promote cell migration. PDGF also stimulates cell cycle transit in a Fra1-dependent manner.
